Pathway figure: Activation of NFKB (nuclear factorKB) by canonical and atypical pathways
Paper: New insights into NF-κB regulation and function. Shao-Cong Sun, et al. Trends Immunol. ;29(10):469-478. PMC5751948, F1
Automatic matches of the figure's words to Homo sapiens gene names (unchecked): TNF, LTA, RELB, RELA, CD28, PC, BCL10, MALT1, TAB2, TAB1

Caption: Activation of NF-κB (nuclear factor-κB) by canonical and atypical pathways. (a) NF-κB activation by Toll-like receptor (TLRs) and cytokine receptors. The canonical pathway is activated by a large number of agonists [e.g. tumor necrosis fator (TNF), interleukin 1 (IL-1) or microbial ligands such as lipopolysaccharide (LPS)] through the triggering of various cytokine receptors or TLRs and stimulate the IκB kinase (IKK) complex (IKK1-IKK2-NEMO) to phosphorylate IκBα and promote its degradation. The atypical NF-κB pathways involve stimulus-induced proteolysis of the NF-κB2 p100 (the so-called noncanonical pathway) and NF-κB1 p105 precursor proteins. A limited number of agonists induce processing of p100 to p52 via activation of NF-κB–inducing kinase (NIK) and IKK1, resulting in the nuclear translocation of p52-RelB heterodimers. By contrast, the canonical IKK complex triggers p105 proteolysis, which releases associated Rel subunits and also facilitates activation of the p105-associated TPL-2 MEK kinase, which triggers extracellular signal-regulated kinase (ERK) mitogen-activated protein (MAP) kinase activation. (b) Canonical NF-κB activation by T-cell receptor (TCR). Ligation of TCR and the costimulatory molecule CD28 triggers the association of the intermediate CBM signaling complex, composed of Carma1, Bcl10 and MALT1, with the Ubc13-Uve1 ubiquitin conjugating enzyme heterodimer. This mediates K63-linked ubiquitination of NEMO, Bcl10 and MALT1, promoting the interaction of the CBM complex with IKK and transforming growth factor β (TGF-β)-activated kinase 1 (TAK1), which is a required step for the activation of IKK. A Carma1-independent pathway, which stimulates Tak1 catalytic activity and consequently phosphorylation of the IKK2 activation loop, is also necessary for IKK activation. Ub, ubiquitin.
